NF-kB signaling ( IL-1 signaling pathway (through NF-kappaB) )
Source: INOH, through Pathway Commons. Organism: Homo sapiens.
These relations were computed from reaction records, so a cited paper may support only one of the underlying steps. Where INOH names a whole class, such as kinases, every member is listed, tested or not.

Binary relations derived from the pathway's reactions:
BTRC changes the state of NFKBIA [PMID 7479848, 7479976, 8550590, 8649784, 9990852, 9990853 and 8 more]; NFKBIB [PMID 8657102, 9689078, 10514424, 12217523, 12464174, 12620219]; NFKBIE [PMID 12217523, 12464174, 12620219].
CHUK changes the state of NFKBIA [PMID 7479976, 7739562, 7796813, 7878466, 8550590, 8601309 and 145 more].
Each of CUL1, SKP1 changes the state of NFKBIA [PMID 7479848, 7479976, 8550590, 8649784, 9990853, 10918611 and 5 more]; NFKBIB, NFKBIE [PMID 12217523, 12464174, 12620219].
IKBKB changes the state of NFKBIA [PMID 7479976, 7739562, 7796813, 7878466, 8550590, 8601309 and 151 more]; NFKBIB [PMID 9135156, 9315679, 9346485, 9721103, 9914500, 10593898 and 14 more].
IKBKG changes the state of NFKBIA [PMID 7739562, 7878466, 8601309, 9135156, 9150141, 9252186 and 31 more].
MAP3K7 changes the state of CHUK [PMID 8638164, 9430227, 9744859, 10094049, 10606001, 10747026 and 32 more]; IKBKB [PMID 8638164, 9346484, 9430227, 9744859, 10022904, 10094049 and 86 more].
CHUK controls phosphorylation of NFKBIA [PMID 7479976, 7739562, 7796813, 7878466, 8550590, 8601309 and 138 more]; NFKBIB [PMID 8657102, 9135156, 9252186, 9315679, 9689078, 9721103 and 15 more]; NFKBIE [PMID 9135156, 9315679, 9721103, 9914500, 10593898, 11973130 and 7 more].
IKBKB controls phosphorylation of NFKBIA [PMID 7479976, 7739562, 7796813, 7878466, 8550590, 8601309 and 144 more]; NFKBIB [PMID 9135156, 9315679, 9346485, 9721103, 9914500, 10593898 and 14 more]; NFKBIE [PMID 9135156, 9315679, 9721103, 9914500, 10593898, 11973130 and 7 more].
IKBKG controls phosphorylation of NFKBIA [PMID 7739562, 7878466, 8601309, 9135156, 9150141, 9252186 and 25 more]; NFKBIB [PMID 9135156, 9315679, 9721103, 9914500, 10593898, 10723127 and 12 more]; NFKBIE [PMID 9135156, 9315679, 9721103, 9914500, 10593898, 11973130 and 7 more].
MAP3K7 controls phosphorylation of CHUK [PMID 10747026, 11460167, 12217523, 12464174, 12620219, 17197697]; IKBKB [PMID 8638164, 9346484, 9744859, 10022904, 10094049, 10195894 and 74 more].
Found in complexes with one another: NFKB1, NFKBIA, RELA [PMID 9135156, 9556555, 9738011, 9751059, 11973130, 12620219 and 6 more].
Found in complexes with one another: NFKB1, NFKBIB, RELA [PMID 9135156, 11973130, 12620219, 14743216, 15653317].
Found in complexes with one another: NFKB1, NFKBIE, RELA [PMID 9135156, 11973130, 12620219, 14743216, 15653317].
Found in complexes with one another: BTRC, CUL1, SKP1 [PMID 9736735, 9990852, 10097128, 10230406, 10471509, 10644755 and 100 more].
Found in complexes with one another: CHUK, IKBKB, IKBKG [PMID 9346485, 9751059, 9751060, 10893415, 11057907, 11971985 and 10 more].

Genes (12): BTRC, CHUK, CUL1, IKBKB, IKBKG, MAP3K7, NFKB1, NFKBIA, NFKBIB, NFKBIE, RELA, SKP1